A compound

[Properties]
* Formula: C4H8NOSR

[Reactions]
* ATP + L-Glutamate + this compound <=> ADP + Orthophosphate + 4-(gamma-L-Glutamylamino)butanoyl-[acp] (R08906, EC 6.2.1.39)
* gamma-L-Glutamyl-[acp] <=> this compound + CO2 (R08907, EC 4.1.1.95)

[Pathways]
* Neomycin, kanamycin and gentamicin biosynthesis (map00524)
* Biosynthesis of secondary metabolites (map01110)

Name of this compound: 4-Aminobutyryl-[acp]
KEGG compound C18007
Also called: 4-Aminobutyryl-[acyl carrier protein]; GABA-ACP

[Comment]
* Generic compound in reaction hierarchy

[Cross-references]
* PubChem: 96024227
